Elongation of Intron-Containing Transcripts and co-transcriptional mRNA splicing
Signed pathway graph from Reactome. Organism: Homo sapiens.
Genes (18): HNRNPA0, HNRNPA1, HNRNPA2B1, HNRNPA3, HNRNPC, HNRNPD, HNRNPF, HNRNPH1, HNRNPH2, HNRNPK, HNRNPL, HNRNPM, HNRNPR, HNRNPU, PCBP1, PCBP2, PTBP1, RBMX

capped pre-mRNA:CBC:RNA Pol II (phosphorylated) complex activates or gives rise to (+) capped, methylated pre-mRNA:CBC Complex
mRNA (N6-adenosine)-methyltransferase activates or gives rise to (+) capped, methylated pre-mRNA:CBC Complex
capped, methylated pre-mRNP:CBC complex is a complex of capped, methylated pre-mRNA:CBC Complex, PTBP1, HNRNPC, HNRNPH1, HNRNPA1, UniProt:P14866 HNRNPL, HNRNPF, PCBP2, RBMX, HNRNPA3, HNRNPR, HNRNPM, HNRNPA0, HNRNPA2B1, UniProt:Q15365 PCBP1, HNRNPD, UniProt:Q00839 HNRNPU, HNRNPK, HNRNPH2